# mannose 2-epimerase
KEGG ortholog K24671
Symbol: mne
EC: 5.1.3.44

[Functional classification]
  KEGG Orthology (KO) > Not Included in Pathway or Brite > Unclassified: metabolism > Enzymes with EC numbers
  Enzymes > 5. Isomerases > 5.1  Racemases and epimerases > 5.1.3  Acting on carbohydrates and derivatives > 5.1.3.44  mannose 2-epimerase

[Cross-references]
  COG: COG2942

[References]
  Saburi W et al. Enzymatic characteristics of D-mannose 2-epimerase, a new member of the acylglucosamine 2-epimerase superfamily. Appl Microbiol Biotechnol 103:6559-6570 (2019) PMID:31201453
